Organism: Cyanothece sp. (strain PCC 7425 / ATCC 29141)

Sub-pathway: acetyl-CoA from acetate
Step 1 of 2: Acetate kinase, gene ackA (Cyan7425_2207), UniProt B8HVB6, EC 2.7.2.1
  acetate + ATP = acetyl phosphate + ADP [RHEA:11352]
  Cofactors: Mg(2+), Mn(2+)
  Location: Cytoplasm
  Evidence for the pathway: by sequence model

Pathway: acetyl-CoA biosynthesis (metabolic intermediate biosynthesis) in Cyanothece sp. (strain PCC 7425 / ATCC 29141).
